Oligosaccharide biosynthetic process, Lewis X antigen-related (Mouse)
Organism: Mus musculus
Type: Gene Ontology causal activity model
Sourced from: gomodel:R-HSA-9037629

Activities:
1. alpha-(1->3)-fucosyltransferase activity, enabled by Fut9 [PMID 23986452]
   occurs in: trans-Golgi network [PMID 18395013]
   part of: oligosaccharide biosynthetic process (part of N-glycan processing) [PMID 23986452]

Gene products: Fut9